EC 1.14.14.180: brassinolide synthase

Other names: CYP85A2; CYP85A3
Class: Oxidoreductases (EC 1.-.-.-) > Acting on paired donors, with incorporation or reduction of molecular oxygen. The oxygen incorporated need not be derived from O2 (EC 1.14.-.-) > With reduced flavin or flavoprotein as one donor, and incorporation of one atom of oxygen (EC 1.14.14.-)
Reaction catalysed:
- castasterone + reduced [NADPH--hemoprotein reductase] + O2 = brassinolide + oxidized [NADPH--hemoprotein reductase] + H2O + H(+)
Rhea reactions: castasterone + reduced [NADPH--hemoprotein reductase] + O2 = brassinolide + oxidized [NADPH--hemoprotein reductase] + H2O + H(+) (RHEA:69923); teasterone + reduced [NADPH--hemoprotein reductase] + O2 = 7-oxateasterone + oxidized [NADPH--hemoprotein reductase] + H2O + H(+) (RHEA:70015); typhasterol + reduced [NADPH--hemoprotein reductase] + O2 = 7-oxatyphasterol + oxidized [NADPH--hemoprotein reductase] + H2O + H(+) (RHEA:70019)
Comments:
- This cytochrome P450 (heme thiolate) plant enzyme catalyzes the lactonization of several brassinosteroids, including castasterone, teasterone, and typhasterol.
- The CYP85A2 enzyme of Arabidopsis thaliana also catalyzes the activity of EC 1.14.14.179.
Cofactors recorded on its proteins: heme (2)
Pathways recorded on its proteins:
- Plant hormone biosynthesis; brassinosteroid biosynthesis (2)

Swiss-Prot proteins (2 in 2 organisms):
- Arabidopsis thaliana (Mouse-ear cress): CYP85A2 (Q940V4)
- Solanum lycopersicum (Tomato) (Lycopersicon esculentum): CYP85A3 (Q50LE0)
